Subunit: SYVN1
Organism: Homo sapiens

Complexes listed under this subunit:
- HT_SC_Cluster112: SEL1L2, SEL1L3, SYVN1, ERLEC1, SEL1L [Compleat]
- SYVN1 x2, ERLEC1 x2, SEL1L x2 [PDB; PDB:9lwu, PDB:8ket, PDB:9uav, PDB:8kev, PDB:8kes]
- ubiquitin ligase ERAD-M complex: SEL1L2, SEL1L3, SYVN1, SEL1L [Compleat; PMID 16873066]
- ubiquitin ligase ERAD-L complex: SEL1L2, SEL1L3, SYVN1, ERLEC1, DERL3, SEL1L [Compleat; PMID 16873066]